Text mining of the figure suggests these Homo sapiens genes: APC, CD86, CD80, CD40, AHR

Caption: Nanocarrier‐cargo‐target‐cell map for potentiating Treg‐mediated immune tolerance. a) Direct modulation of Tregs. NPs, nanolipogels encapsulating cytokines (e.g., IL‐2 and TGF‐β), small‐molecule inhibitors targeting mTOR/PI3K pathways or epigenetic modulators (rapamycin, FK506, BEZ235, and 5‐azacytidine), monoclonal antibodies that engage the T cell receptor complex (anti‐CD3) or block costimulation (anti‐CD40L), as well as donor‐derived exosomes, directly engage Tregs upon systemic or local administration. This targeted delivery provides essential survival factors or transcriptional signals, enhancing Treg proliferation, phenotypic stability, and immunosuppressive function. b) Induction of tolerogenic APC phenotypes. A complementary strategy uses iron‐oxide NPs, LNPs, PLGA NPs, or liposomes to ferry agents that rewire APCs toward tolerance. Payloads include self or donor antigens, the active vitamin‐D metabolite aVD3, antisense oligonucleotides that silence the costimulatory ligands CD40, CD80, and CD86, immunometabolic or transcriptional modulators such as NF‐κB inhibitors, AhR agonists and mGluR4 agonists, as well as nucleic acids that add or edit inhibitory checkpoints (mRNA‐encoded PD‐L1 or guide RNAs gCD40, gCD80 and gCD86 for CRISPR editing). Once internalized by DCs or macrophages, these nanocarriers down‐tune costimulatory pathways, upregulate tolerogenic signals and promote expansion of Foxp3+ Tregs while restraining pathogenic effector responses. Together, the two nanotechnology platforms furnish versatile tools for increasing Treg abundance and function, offering promising therapeutic avenues for autoimmune disorders, inflammatory diseases, and transplantation tolerance. Created in BioRender. Chen, Y. (2025) https://BioRender.com/5plmg03. Abbreviations: aVD3, 1,25‐dihydroxyvitamin D3; AhR, aryl hydrocarbon receptor; APC, antigen‐presenting cell; BEZ235, dual PI3K/mTOR inhibitor; CTLA‐4, cytotoxic‐T‐lymphocyte‐associated protein 4; gRNA, guide RNA; IL‐2, interleukin‐2; LNP, lipid nanoparticle; mAb, monoclonal antibody; mGluR4, metabotropic glutamate receptor‐4; mRNA, messenger RNA; NF‐κB, nuclear factor κ‐light‐chain‐enhancer of activated B cells; NP, nanoparticle; PD‐L1, programmed death‐ligand 1; PLGA, poly(lactic‐co‐glycolic acid); Rapa, rapamycin; TCR, T cell receptor; TGF‐β, transforming growth factor‐β; Treg, regulatory T cell
Paper: Regulatory T Cells and Nanomaterials: Dual Perspectives in Therapeutics and Immunomodulation. Yiyin Chen, et al. Small Sci. 2026 Jan;6(1). PMC12798795, F2
Pathway figure: Nanocarrier‐cargo‐target‐cell map for potentiating Treg‐mediated immune tolerance
